Category: ADIPOR
Organism: Homo sapiens
Source: UniProt family, family

Members (11):
1. ADIPOR1, ADIPOR2, MMD, MMD2, PAQR3, PAQR4, PAQR5, PAQR6, PAQR7, PAQR8, PAQR9